POM121L4P (Homo sapiens): relations recorded in Comparative Toxicogenomics Database

POM121L4P is affected by valproic acid [PMID 29154799].